Reaction: AH2 (MNXM1102421) + O2 (MNXM735438) + Steroid (MNXM739432) = 17alpha-hydroxy steroid (MNXM15349) + A (MNXM35) + H2O (WATER)
Not balanced or not checked.

The same reaction in each source database:
- ModelSEED: O2 + AH2 + Steroid = H2O + A + 17alpha-Hydroxysteroid

Names: Steroid,hydrogen-donor:oxygen oxidoreductase (17-alpha-hydroxylating); (17-alpha-hydroxylating); R02131; Steroid,hydrogen-donor:oxygen oxidoreductase
EC numbers: 1.14.99.9 (Transferred entry: 1.14.14.19)
Source identifiers: ModelSEED rxn06103
MetaNetX MNXR135134
